EC 2.7.7.7: DNA-directed DNA polymerase (BRENDA) (part 20 of 26)
Reaction: a 2'-deoxyribonucleoside 5'-triphosphate + DNAn = diphosphate + DNAn+1

Protein in African swine fever virus: studied in [Oliveros 1997, Showalter 2001, Bakhtina 2007, Kumar 2008]; DPOL (P42489) [Kumar 2007]; Ba71V-97 (P42494) [Lapenna 2020]
Natural substrates and products in African swine fever virus: deoxynucleoside triphosphate + DNAn -> diphosphate + DNAn+1 [Oliveros 1997]; deoxynucleoside triphosphate + DNAn -> diphosphate + DNAn+1 (natural substrate is gapped DNA) [Showalter 2001]; a 2'-deoxyribonucleoside 5'-triphosphate + DNAn -> diphosphate + DNAn+1 [Lapenna 2020]
Substrates and products in African swine fever virus: deoxynucleoside triphosphate + DNAn -> diphosphate + DNAn+1 (specific preference for five base pairs, relatively low catalytic activity) [Showalter 2001]; deoxynucleoside triphosphate + DNAn -> diphosphate + DNAn+1 (use of damaged DNA and dNTP substrates by the enzyme) [Kumar 2007]; deoxynucleoside triphosphate + DNAn -> diphosphate + DNAn+1 (a fast fluorescence transition corresponding to conformational closing, and a slow fluorescence transition matching the rate of single-nucleotide incorporation. This transition represents a conformational event after chemistry, likely subdomain reopening) [Bakhtina 2007]; deoxynucleoside triphosphate + DNAn -> diphosphate + DNAn+1 [Kumar 2008]; a 2'-deoxyribonucleoside 5'-triphosphate + DNAn -> diphosphate + DNAn+1 (the enzyme features poor filling activity of DNA gaps consisting of 15 bases, and exerts a more efficient action at the expense of DNA substrates containing a recessed end of equal length. Shortening the recessed end of DNA substrates decreases the rate of DNA elongation catalysed by ASFV Pol X. DNA binding is a step responsible for restraining the efficiency of ASFV Pol X catalytic action) [Lapenna 2020]
Metals and ions in African swine fever virus: Mg2+ [Oliveros 1997]; Mn2+ [Oliveros 1997]; Mg2+ (binding of Mg2+-dNTP to Pol X facilitates subsequent formation of the catalytically competent Pol X-DNA-dNTP ternary complex, Pol X prefers an ordered sequential mechanism with Mg2+-dNTP as the first substrate) [Kumar 2008]
Inhibitors (-) in African swine fever virus: 2-(p-n-Butylanilino)-2'-deoxyadenosine 5'-triphosphate [Oliveros 1997]; aphidicolin (10% inhibition at 0.05 mM) [Oliveros 1997]; Dideoxynucleoside 5'-triphosphate [Oliveros 1997]; N2-(p-n-butylphenyl)-2'-deoxyguanosine 5'-triphosphate [Oliveros 1997]; Phosphonoacetate [Oliveros 1997]; 35dd(G) DNA (competitive inhibition) [Kumar 2008]; dATP (using dATP as an inhibitor and dCTP as a varied substrate, the pattern of inhibition is competitive) [Kumar 2008]; Pol X is not inhibited noticeably by up to 1 mM diphosphate, at higher concentrations there is modest inhibition [Kumar 2008]
Ki in African swine fever virus: 0.00046 mM for 35dd(G) DNA [Kumar 2008]; 0.048 mM for dATP [Kumar 2008]
Subunits in African swine fever virus: monomer (1 * 20000, SDS-PAGE) [Oliveros 1997]
Molecular weight in African swine fever virus: 20000 Da (SDS-PAGE) [Oliveros 1997]
Cloning in African swine fever virus: expressed in Escherichia coli [Kumar 2008]; expression in Escherichia coli BL21 (DE3) [Lapenna 2020]
Names used in African swine fever virus: error-prone DNA polymerase X [Kumar 2007]; Pol X [Kumar 2007, Bakhtina 2007, Kumar 2008]; repair polymerase [Kumar 2007]; DNA polymerase X [Bakhtina 2007, Kumar 2008]; ASFV DNA polymerase [Lapenna 2020]; ASFV Pol X [Lapenna 2020]

Protein in Escherichia phage T7: Escherichia coli infected with [Lehman 1981b, Sousa 1993]; studied in [Goel 2003, Schlicke 2005, Tsai 2006, Kim 2006, Berdis 2009, Johnson 2010]
Reaction and mechanism in Escherichia phage T7: a 2'-deoxyribonucleoside 5'-triphosphate + DNAn = diphosphate + DNAn+1 (mechanism) [Goel 2003]
Natural substrates and products in Escherichia phage T7: deoxynucleoside triphosphate + DNAn -> diphosphate + DNAn+1 [Lehman 1981b, Sousa 1993, Goel 2003]; deoxynucleoside triphosphate + DNAn -> diphosphate + DNAn+1 (gamma-phosphates of the incoming dNTP, contributing to charge neutralization and alignment of the alpha-phosphate for reaction) [Johnson 2010]
Substrates and products in Escherichia phage T7: deoxynucleoside triphosphate + DNAn -> diphosphate + DNAn+1 (exonuclease 3'--5' activity and 5'--3' activity, phage T7-induced DNA polymerase) [Lehman 1981b]; deoxynucleoside triphosphate + DNAn -> diphosphate + DNAn+1 (nicked duplex is no substrate of phage T4-induced DNA polymerase) [Lehman 1981b]; deoxynucleoside triphosphate + DNAn -> diphosphate + DNAn+1 (catalyzes DNA-template-directed extension of the 3'-end of a DNA strand by one nucleotide at a time, cannot initiate a chain de novo, requires a primer which may be DNA or RNA) [Lehman 1981b]; deoxynucleoside triphosphate + DNAn -> diphosphate + DNAn+1 (mechanical tension on DNA controls speed and direction of DNA polymerase motor) [Goel 2003]; deoxynucleoside triphosphate + DNAn -> diphosphate + DNAn+1 (the effects of varied DNA substrate size on the synthesis of DNA by the high fidelity T7 DNA polymerase: the T7 enzyme is highly sensitive in kinetic efficiency to size changes across this analog series. The T7 enzyme shows a strong dependence on substrate size and shows a preference for smaller substrates) [Kim 2006]; deoxynucleoside triphosphate + DNAn -> diphosphate + DNAn+1 [Berdis 2009, Johnson 2010]
Metals and ions in Escherichia phage T7: Mg2+ (divalent cation required, Mg2+ or Mn2+) [Lehman 1981b]; Mn2+ (divalent cation required, Mn2+ or Mg2+) [Lehman 1981b]; Mg2+ (required, two metal ion mechanism, nucleotide binds to the enzyme as an MgdNTP-2 complex, overview. Mg2+ enforces tetrahedral geometry) [Johnson 2010]; Mn2+ (supports chemistry, but leads to markedly decreased fidelity by accelerating the rate of incorporation of mismatches, routinely used to generate random mutations during PCR. Mn2+ accommodates square planar, tetrahedral, and octahedral coordination) [Johnson 2010]; Ca2+ supports nucleotide binding but not catalysis [Johnson 2010]
Activators (+) in Escherichia phage T7: thiol (stimulates) [Lehman 1981b]
Inhibitors (-) in Escherichia phage T7: N-ethylmaleimide (great sensitivity of phage-induced enzyme, relative insensitivity of pol I) [Lehman 1981b]; EDTA (complete inhibition) [Johnson 2010]
KM in Escherichia phage T7: kinetics of nucleotide binding and incorporation, detailed overview. Weak binding is followed by a fast conformational change leading to much tighter binding, which is then followed by the chemical reaction, following the chemistry step, the enzyme shows fast release of diphosphate and then translocates to allow the binding of the next nucleotide, structure-function modeling. single turnover analysis shows that that the rate of the chemical reaction and the rate of diphosphate release are coincident [Johnson 2010]
Function in Escherichia phage T7: structural, kinetic and thermodynamic basis for the extraordinary accuracy of high-fidelity DNA polymerases, overview. The changes in enzyme structure following nucleotide binding govern the fate of the bound nucleotide, and the conformational change plays an essential role in establishing enzyme selectivity, conformational coupling between enzyme structure and fidelity, modeling of the universal mechanism: while the correct substrate induces a structure to facilitate catalysis, the wrong substrate induces a structure to slow catalysis and promote substrate release. Two-step sequence for nucleotide binding, two metal ion mechanism, nucleotide binds to the enzyme as an Mg-dNTP-2 complex, overview [Johnson 2010]
Subunits in Escherichia phage T7: dimer (1 * 12000 thioredoxin + 1 * 84000) [Lehman 1981b]
Molecular weight in Escherichia phage T7: 12000 Da (1 * 12000 thioredoxin + 1 * 84000) [Lehman 1981b]; 84000 Da (1 * 12000 thioredoxin + 1 * 84000) [Lehman 1981b]; 96000 Da (equilibrium sedimentation) [Lehman 1981b]
pH optimum in Escherichia phage T7: 7.6-7.8 [Lehman 1981b]
Crystal structure in Escherichia phage T7: T7 DNA polymerase [Sousa 1993]
Purification in Escherichia phage T7: Escherichia coli infected with [Lehman 1981b]; His-tagged T7 gene 7 protein [Schlicke 2005]
Names used in Escherichia phage T7: T7 DNA polymerase [Tsai 2006, Johnson 2010]; DNA polymerase [Berdis 2009]; Pol [Berdis 2009]

Protein in Thermoplasma acidophilum: studied in [Forterre 1989, Bukhrashvili 1989, Hamal 1990]
Natural substrates and products in Thermoplasma acidophilum: deoxynucleoside triphosphate + DNAn -> diphosphate + DNAn+1 [Forterre 1989]
Substrates and products in Thermoplasma acidophilum: dATP + DNAn -> ? (activity with poly(dA) or poly(dT) as template, minimal primers are dAMP or dTMP. Lengthening of primers by each mononucleotide increases their affinity about 2.16-fold. The affinity of the primer d(pA)gp(rib*) with a deoxyribosylurea residue at the 3'-end does not differ essentially from that of d(pA)9. Substitution of the 3'-terminal nucleotide of a complementary primer for a noncomplementary nucleotide, e.g., substitution of 3'-terminal A for C in d(pA)10 in the reaction catalyzed on poly(dT), decreases the affinity of a primer by one order of magnitude) [Bukhrashvili 1989]; deoxynucleoside triphosphate + DNAn -> diphosphate + DNAn+1 (activity with poly(dA) or poly(dT) as template, minimal primers are dAMP or dTMP. Lengthening of primers by each mononucleotide increases their affinity about 2.16fold. The affinity of the primer d(pA)gp(rib*) with a deoxyribosylurea residue at the 3'-end does not differ essentially from that of d(pA)9. Substitution of the 3'-terminal nucleotide of a complementary primer for a noncomplementary nucleotide, e.g., substitution of 3'-terminal A for C in d(pA)10 in the reaction catalyzed on poly(dT), decreases the affinity of a primer by one order of magnitude) [Bukhrashvili 1989]; dTTP + DNAn -> ? (activity with poly(dA) or poly(dT) as template, minimal primers are dAMP or dTMP. Lengthening of primers by each mononucleotide increases their affinity about 2.16-fold. The affinity of the primer d(pA)gp(rib*) with a deoxyribosylurea residue at the 3'-end does not differ essentially from that of d(pA)9. Substitution of the 3'-terminal nucleotide of a complementary primer for a noncomplementary nucleotide, e.g., substitution of 3'-terminal A for C in d(pA)10 in the reaction catalyzed on poly(dT), decreases the affinity of a primer by one order of magnitude) [Bukhrashvili 1989]; a 3'->5' exonuclease activity is associated with the purified DNA polymerase [Hamal 1990]; poly(rA)/(dT)12 + dTTP -> poly(rA)/(dT)13 + diphosphate [Hamal 1990]
Metals and ions in Thermoplasma acidophilum: MgCl2 (optimal activity is obtained in the presence of 4 mM MgCl2) [Hamal 1990]; MnCl2 (sustitution of MgCl2 by MnCl2 produces a slight decrease of activity. Optimal activity is obtained in the presence of 0.4 mM MgCl2) [Hamal 1990]
Activators (+) in Thermoplasma acidophilum: ethyleneglycol (5%, activity is stimulated by 30%) [Hamal 1990]; glycerol (5%, activity is stimulated by 30%) [Hamal 1990]; no stimulation with poly(ethy1ene glycol) [Hamal 1990]
Inhibitors (-) in Thermoplasma acidophilum: 2',3'-dideoxyribosylthymine triphosphate (the enzyme is slightly sensitive to. 25% inhibition is observed with a ddTTP/dTTP ratio of 50) [Hamal 1990]; the enzyme is resistant to aphidicolin [Hamal 1990]; N-ethylmaleimide (inhibited when preincubation with this reagent is performed at 65°C) [Hamal 1990]
KM in Thermoplasma acidophilum: 0.1 mM for dATP (pH 7.2, 60°C) [Bukhrashvili 1989]; 0.2 mM for dTTP (pH 7.2, 60°C) [Bukhrashvili 1989]
Subunits in Thermoplasma acidophilum: monomer (1 * 85000) [Forterre 1989]; monomer (1 * 88000, SDS-PAGE) [Hamal 1990]
Molecular weight in Thermoplasma acidophilum: 85000 Da (SDS-PAGE) [Forterre 1989]; 88000 Da (gel filtration) [Hamal 1990]
pH optimum in Thermoplasma acidophilum: 7.2 [Bukhrashvili 1989]; 8 [Hamal 1990]
Temperature optimum in Thermoplasma acidophilum: 60 °C [Bukhrashvili 1989]; 65 °C (DNA polymerase activity and 3'->5' exonuclease activity) [Hamal 1990]
Temperature range in Thermoplasma acidophilum: 50 °C (55% of maximal activity, DNA polymerase activity) [Hamal 1990]
Thermal stability in Thermoplasma acidophilum: 65 °C (stable up to) [Hamal 1990]; 75 °C (30 min, 50% loss of activity) [Hamal 1990]; 85 °C (30 min, vomplete inactivation) [Hamal 1990]
Names used in Thermoplasma acidophilum: DNA polymerase B [Bukhrashvili 1989]

Protein in [Bacillus] caldotenax: studied in [Burrows 1992, Sellmann 1992]
Natural substrates and products in [Bacillus] caldotenax: deoxynucleoside triphosphate + DNAn -> diphosphate + DNAn+1 [Burrows 1992, Sellmann 1992]
Substrates and products in [Bacillus] caldotenax: deoxynucleoside triphosphate + DNAn -> diphosphate + DNAn+1 (template specificity) [Burrows 1992]; dNTP + DNAn -> diphosphate + DNAn+1 [Burrows 1992]
Metals and ions in [Bacillus] caldotenax: Co2+ (can partially replace Mg2+ in activation, optimal concentration: 2.5 mM) [Burrows 1992]; K+ (stimulates at 100 mM) [Burrows 1992]; Mg2+ (stimulates at 70 mM) [Burrows 1992]; Mn2+ (can partially replace Mg2+ in activation) [Burrows 1992]; K+ (stimulates) [Sellmann 1992]; Mg2+ (divalent cation required, Mg2+ or Mn2+) [Sellmann 1992]; Mg2+ (optimal concentration: 5-30 mM) [Sellmann 1992]; Mn2+ (divalent cation required, Mn2+ or Mg2+) [Sellmann 1992]
Inhibitors (-) in [Bacillus] caldotenax: aphidicolin (50% inhibition at 0.05 mM) [Burrows 1992]; Ara-CTP (50% inhibition at 0.05 mM) [Burrows 1992]; Dideoxythymidine triphosphate (50% inhibition at 0.25 mM) [Burrows 1992]; Dideoxynucleoside 5'-triphosphate [Sellmann 1992]
kcat in [Bacillus] caldotenax: 1 s-1 for dNTP [Burrows 1992]; 1.05 s-1 for deoxynucleoside triphosphate (equimolar mixture of all nucleotides, pH 7.5, 70°C) [Burrows 1992]
Specific activity in [Bacillus] caldotenax: 33.3 µmol/min/mg [Sellmann 1992]
Subunits in [Bacillus] caldotenax: monomer (1 * 94000, SDS-PAGE) [Burrows 1992]
Molecular weight in [Bacillus] caldotenax: 94000 Da (1 * 94000, SDS-PAGE) [Burrows 1992]; 110000-120000 Da (HPLC gel filtration, non-denaturing PAGE) [Burrows 1992]
pH optimum in [Bacillus] caldotenax: 7-8 [Burrows 1992]; 8.8 [Sellmann 1992]
Temperature optimum in [Bacillus] caldotenax: 70 °C [Burrows 1992]; 65-70 °C [Sellmann 1992]
Temperature range in [Bacillus] caldotenax: 37-55 °C (37°C: 15% of activity maximum, 55°C: 65% of activity maximum) [Burrows 1992]
pI in [Bacillus] caldotenax: 4.9 (PAGE, pH range 3-9, pH 7.5, 70°C) [Burrows 1992]
Thermal stability in [Bacillus] caldotenax: 70 °C (t1/2: 1.5 h without glycerol, 20 h in presence of glycerol) [Burrows 1992]; 85 °C (10 min, inactivation) [Sellmann 1992]

Protein in Trypanosoma cruzi: studied in [de Moura 2009, Rajao 2009, Venegas 2009, Schamber-Reis 2012]
Natural substrates and products in Trypanosoma cruzi: deoxynucleoside triphosphate + DNAn -> diphosphate + DNAn+1 [Schamber-Reis 2012]
Substrates and products in Trypanosoma cruzi: deoxynucleoside triphosphate + DNAn -> diphosphate + DNAn+1 [de Moura 2009, Rajao 2009, Venegas 2009]; dTTP + DNAn -> diphosphate + DNAn+1 [Schamber-Reis 2012]
Inhibitors (-) in Trypanosoma cruzi: 3'-azido-2',3'-dideoxythymidine triphosphate [Schamber-Reis 2012]
Function in Trypanosoma cruzi: physiological function (Trypanosoma cruzi overexpressing Poleta is more resistant to treatment with hydrogen peroxide compared to nontransfected cells, does not increase its resistance to UV-light (with or without caffeine) or cisplatin, and is also unable to restore growth after treatment with zeocin or gamma irradiation) [de Moura 2009]; physiological function (Polkappa efficiently bypasses 8-oxoguanine lesions, Polkappa increases Trypanosoma cruzi resistance to high doses of gamma irradiation and zeocin and can catalyse DNA synthesis within recombination intermediates) [Rajao 2009]; physiological function (DNA polymerase beta from Trypanosoma cruzi is involved in kinetoplast DNA replication and repair of oxidative lesions, Tcpolbeta is involved in oxidative stress response, Tcpolbeta overexpression improves epimastigote survival in presence of H2O2) [Schamber-Reis 2012]
Localisation in Trypanosoma cruzi: nucleus [de Moura 2009]; mitochondrion [Rajao 2009, Venegas 2009]; kinetoplast (Trypanosoma cruzi DNA polymerase beta is restricted to the antipodal sites of kDNA in replicative epimastigote and amastigote developmental stages, being strictly localized to kDNA antipodal sites between G1/S and early G2 phase in replicative epimastigotes) [Schamber-Reis 2012]; mitochondrial matrix [Schamber-Reis 2012]; subcellular localization of Tcpolbeta is restricted to antipodal sites in replicating cells, while in nonreplicative cultured trypomastigotes Tcpolbeta is dispersed inside its single ramified mitochondrion. The subcellular localization of Tcpolbeta follows the parasite cell cycle, overview [Schamber-Reis 2012]
Source tissue in Trypanosoma cruzi: highly expressed both in proliferative and non-proliferative developmental forms [Venegas 2009]; amastigote (Trypanosoma cruzi DNA polymerase beta is restricted to the antipodal sites of kDNA in replicative epimastigote and amastigote developmental stages, being strictly localized to kDNA antipodal sites between G1/S and early G2 phase in replicative epimastigotes) [Schamber-Reis 2012]; epimastigote (Trypanosoma cruzi DNA polymerase beta is restricted to the antipodal sites of kDNA in replicative epimastigote and amastigote developmental stages, being strictly localized to kDNA antipodal sites between G1/S and early G2 phase in replicative epimastigotes) [Schamber-Reis 2012]
Variants in Trypanosoma cruzi: parasites overexpressing Tcpolbeta shows reduced levels of 7,8-dihydro-8-oxoguanine in kDNA and an increased survival after treatment with hydrogen peroxide when compared to control cells. The resistance is lost after treating Tcpolbeta overexpressors with methoxiamine, a potent base-excision repair inhibitor [Schamber-Reis 2012]
pH optimum in Trypanosoma cruzi: 7.5 (assay at) [Schamber-Reis 2012]
Temperature optimum in Trypanosoma cruzi: 37 °C (assya at) [Schamber-Reis 2012]
Cloning in Trypanosoma cruzi: expressed in Escherichia coli BL21(DE3) cells, and in Saccharomyces cerevisiae strains BY4741 and RAD30 [de Moura 2009]; expressed in Escherichia coli [Rajao 2009]; expression in Escherichia coli as maltose-binding protein fusion protein [Schamber-Reis 2012]
Names used in Trypanosoma cruzi: DNA polymerase eta [de Moura 2009]; Poleta [de Moura 2009]; DNA polymerase kappa [Rajao 2009]; Polkappa [Rajao 2009]; DNA polymerase beta [Venegas 2009, Schamber-Reis 2012]; Miranda pol beta protein [Venegas 2009]; pol beta [Venegas 2009]; polbeta [Schamber-Reis 2012]

Protein in Oryza sativa: studied in [Takeuchi 2007]
Natural substrates and products in Oryza sativa: deoxynucleoside triphosphate + DNAn -> diphosphate + DNAn+1 (OsPOLP1 might be involved in a repair pathway similar to long-patch base excision repair. Possible role of POLPs in plastidial DNA replication and repair) [Takeuchi 2007]
Substrates and products in Oryza sativa: deoxynucleoside triphosphate + DNAn -> diphosphate + DNAn+1 (OsPOLP1 efficiently catalyzed strand displacement on nicked DNA with a 5'-deoxyribose phosphate) [Takeuchi 2007]; dNTP + dAMP:dA -> ? [Takeuchi 2007]; dNTP + dAMP:dG -> ? [Takeuchi 2007]; dNTP + dCMP:dA -> ? [Takeuchi 2007]; dNTP + dCMP:dG -> ? [Takeuchi 2007]; dNTP + dGMP:dA -> ? [Takeuchi 2007]; dNTP + dGMP:dG -> ? [Takeuchi 2007]; dNTP + dTMP:dA -> ? [Takeuchi 2007]; dNTP + dTMP:dG -> ? [Takeuchi 2007]
KM in Oryza sativa: 0.00002772 mM for dCMP:dG (37°C, pH 7.5, wild-type enzyme, substitution opposite the template G) [Takeuchi 2007]; 0.00002847 mM for dCMP:dG (37°C, pH 7.5, mutant enzyme D362A, substitution opposite the template G) [Takeuchi 2007]; 0.00003176 mM for dTMP:dA (37°C, pH 7.5, wild-type enzyme, substitution opposite the template A) [Takeuchi 2007]; 0.1056 mM for dAMP:dA (37°C, pH 7.5, wild-type enzyme, substitution opposite the template A) [Takeuchi 2007]; 0.263 mM for dGMP:dG (37°C, pH 7.5, mutant enzyme D362A, substitution opposite the template G) [Takeuchi 2007]; 0.3511 mM for dGMP:dG (37°C, pH 7.5, wild-type enzyme, substitution opposite the template G) [Takeuchi 2007]; 0.551 mM for dCMP:dA (37°C, pH 7.5, wild-type enzyme, substitution opposite the template A) [Takeuchi 2007]; 1.153 mM for dAMP:dG (37°C, pH 7.5, wild-type enzyme, substitution opposite the template G) [Takeuchi 2007]; 1.26 mM for dTMP:dG (37°C, pH 7.5, wild-type enzyme, substitution opposite the template G) [Takeuchi 2007]; 1.42 mM for dAMP:dG (37°C, pH 7.5, mutant enzyme D362A, substitution opposite the template G) [Takeuchi 2007]; 1.43 mM for dTMP:dG (37°C, pH 7.5, mutant enzyme D362A, substitution opposite the template G) [Takeuchi 2007]; 2.091 mM for dGMP:dA (37°C, pH 7.5, wild-type enzyme, substitution opposite the template A) [Takeuchi 2007]
Localisation in Oryza sativa: plastid [Takeuchi 2007]
Variants in Oryza sativa: D362A (the misincorporation frequency values of the D362A mutant are slightly higher (1.44.9fold) than those of the wild type protein) [Takeuchi 2007]; POLPs have two extra sequences in the polymerase domain that are absent in prokaryotic PolIs. Deletion of either insert from OsPOLP1 causes a decrease in DNA synthetic activity, processivity, and DNA binding activity [Takeuchi 2007]
Purification in Oryza sativa: GST fusion protein containing OsPOLP1 [Takeuchi 2007]
Names used in Oryza sativa: OsPOLP1 [Takeuchi 2007]

Protein in Thermococcus waiotapuensis: H9CW54 [Cho 2012, Cho 2014]
Substrates and products in Thermococcus waiotapuensis: the enzyme also posseses 3'->5' exonuclease activity [Cho 2012]; deoxynucleoside triphosphate + DNAn -> diphosphate + DNAn+1 [Cho 2014]
Metals and ions in Thermococcus waiotapuensis: Mg2+ (activates) [Cho 2012]
KM in Thermococcus waiotapuensis: 0.0000066 mM for DNAn (pH 8.6, 75°C, mM of template, in the presence of an excess of annealed primer, mutant enzyme H633R) [Cho 2014]; 0.0000104 mM for DNAn (pH 8.6, 75°C, mM of template, in the presence of an excess of annealed prime, wild-type enzyme) [Cho 2014]; 0.003 mM for deoxynucleoside triphosphate (pH 8.6, 75°C, mM of each nucleotide in an equimolar mixture of the four nucleotides, mutant enzyme H633R) [Cho 2014]; 0.003 mM for deoxynucleoside triphosphate (pH 8.6, 75°C, mM of each nucleotide in an equimolar mixture of the four nucleotides, wild-type enzyme) [Cho 2014]
kcat in Thermococcus waiotapuensis: 2.4 s-1 for DNAn (pH 8.6, 75°C, mM of template, in the presence of an excess of annealed primer, mutant enzyme H633R) [Cho 2014]; 2.6 s-1 for DNAn (pH 8.6, 75°C, mM of template, in the presence of an excess of annealed primer, wild-type enzyme) [Cho 2014]; 3.9 s-1 for deoxynucleoside triphosphate (pH 8.6, 75°C, mM of each nucleotide in an equimolar mixture of the four nucleotides, wild-type enzyme) [Cho 2014]; 4.2 s-1 for deoxynucleoside triphosphate (pH 8.6, 75°C, mM of each nucleotide in an equimolar mixture of the four nucleotides, mutant enzyme H633R) [Cho 2014]
Variants in Thermococcus waiotapuensis: H633D (DNA polymerase activity of the mutant enzyme is higher than the polymerase activity of the wild-type enzyme. PCR efficiency of the H633D mutant is higher than that of the N565K mutant enzyme) [Cho 2014]; H633R (significantly improved polymerase function compared to wild-type enzyme in terms of processivity (2-fold), extension rate (1.5fold) and PCR efficiency. The kcat value of the Twa H633R mutant is similar to that of wild-type, but the Km of the Twa H633R mutant is about 1.6fold lower than that of the wild-type) [Cho 2014]; N565K (DNA polymerase activity of the mutant enzyme is higher than the polymerase activity of the wild-type enzyme. PCR efficiency of the H633D mutant is higher than that of the N565K mutant enzyme) [Cho 2014]
Subunits in Thermococcus waiotapuensis: x * 90000, SDS-PAGE [Cho 2012]
Molecular weight in Thermococcus waiotapuensis: 90000 Da (x * 90000, SDS-PAGE) [Cho 2012]
pH optimum in Thermococcus waiotapuensis: 6 [Cho 2012]; 7.5 (assay at) [Cho 2012, Cho 2014]
pH range in Thermococcus waiotapuensis: 5.5-6.5 (pH 5.5: about 50% of maximal activity, pH 6.5: about 50% of maximal activity) [Cho 2012]
Temperature optimum in Thermococcus waiotapuensis: 75 °C [Cho 2012]; 75 °C (assay at) [Cho 2014]
Temperature range in Thermococcus waiotapuensis: 60-85 °C (60°C: about 65% of maximal activity, 85°C: about 75% of maximal activity) [Cho 2012]
Thermal stability in Thermococcus waiotapuensis: 99 °C (half-life: 4 h) [Cho 2012]
Cloning in Thermococcus waiotapuensis: expressed in Escherichia coli [Cho 2012]; overexpression of the wild-type and mutant enzymes in Escherichia coli [Cho 2014]
Application in Thermococcus waiotapuensis: molecular biology (the high fidelty of the enzyme is suitable fo polymerase chain reaction (PCR), which requires accurate DNA amplification for gene cloning and diagnostic assay) [Cho 2012]; molecular biology (the H633R mutant DNA polymerase may be useful in high-fidelity DNA amplification and various PCR-based applications) [Cho 2014]

Protein in Escherichia phage RB69: 43 (P04415) [Hogg 2006]; studied in [Castro 2007, Sun 2006, Zhang 2009a, Berdis 2009]; 43 (Q38087) [Vashishtha 2016]
Natural substrates and products in Escherichia phage RB69: deoxynucleoside triphosphate + DNAn -> diphosphate + DNAn+1 [Zhang 2009a]
Substrates and products in Escherichia phage RB69: deoxynucleoside triphosphate + DNAn -> diphosphate + DNAn+1 (bacteriohage T4 and bacteriophage RB69 replicative DNA polymerases exhibit differing abilities to form various base pairs. Formation of Watson-Crick base pairs occurs at similar rates between the two proteins but the incoming nucleotides are bound less tightly by RB69 DNA polymerase. Incorporation of an A opposite furan by T4 DNA polymerase is more rapid than for RB69 DNA polymerase with the two proteins having similar binding constants for the incoming dATP. An A:C mismatch is formed almost equally well by both proteins, while a significant difference exists when a T:T mismatch is formed) [Hogg 2006]; deoxynucleoside triphosphate + DNAn -> diphosphate + DNAn+1 (two proton transfers occur in the transition state for nucleotidyl-transfer reactions) [Castro 2007]; deoxynucleoside triphosphate + DNAn -> diphosphate + DNAn+1 [Berdis 2009]
Metals and ions in Escherichia phage RB69: Ca2+ (competes with Mg2+ for metal ion binding site(s)) [Vashishtha 2016]; Co2+ (can effectively replace Mg2+. When Mg2+ is replaced with Co2+, the efficiency of incorporation of dTMP opposite dA increases by 5-fold) [Vashishtha 2016]; Mg2+ (activates) [Vashishtha 2016]; Mn2+ (activates. When Mg2+ is replaced with Mn2+, the efficiency of incorporation of dTMP opposite dA increases by 3fold) [Vashishtha 2016]; no activation by Fe2+, Ca2+, Zn2+, Cd2+, Sr2+, Ba2+, Cu2+, and Cr3+. Ca2+ concentration required to obtain the half-maximal incorporation rate under single-turnover conditions was 0.63 mM [Vashishtha 2016]; Ni2+ (slight activation) [Vashishtha 2016]
Variants in Escherichia phage RB69: fusion of RB69 DNA polymerase with its cognate single-stranded DNA binding protein via a short six amino acid linker increases affinity for primer-template DNA by 6fold and subsequently increases processivity by 7fold while maintaining fidelity [Sun 2006]; L561A (the mutant has pre-steadystate Kd,app and kpol values for the incorporation of correct dNMPs that are comparable to or exhibits kpol values that are somewhat greater than wild type DNA polymerase) [Zhang 2009a]; L561A/Y567A (the mutant has pre-steadystate Kd,app and kpol values for the incorporation of correct dNMPs that are comparable to or exhibits kpol values that are somewhat greater than wild type DNA polymerase) [Zhang 2009a]; L561A/Y567A/S565G (the mutant has pre-steadystate Kd,app and kpol values for the incorporation of correct dNMPs that are comparable to or exhibits kpol values that are somewhat greater than wild type RB69 DNA polymerase) [Zhang 2009a]; Y567A (the mutant has pre-steadystate Kd,app and kpol values for the incorporation of correct dNMPs that are comparable to or exhibits kpol values that are somewhat greater than wild type DNA polymerase) [Zhang 2009a]
Crystal structure in Escherichia phage RB69: the crystal structure of this fusion protein is solved by a combination of multiwavelength anomalous diffraction and molecular replacement to 3.2 A resolution and shows that RB69 single-stranded DNA binding protein is positioned proximal to the N-terminal domain of RB69 DNA polymerase near the template strand channel [Sun 2006]
Cloning in Escherichia phage RB69: overexpression of RB69 single-stranded DNA binding protein-DNA polymerase fusion [Sun 2006]; expressed in Escherichia coli BL21(DE3) cells [Zhang 2009a]
Purification in Escherichia phage RB69: overexpressed in Escherichia coli [Vashishtha 2016]
Names used in Escherichia phage RB69: RB69 DdDp [Castro 2007]; DNA polymerase [Zhang 2009a, Berdis 2009]; Pol [Zhang 2009a, Berdis 2009]; RB69 DNA Polymerase [Vashishtha 2016]; RB69pol [Vashishtha 2016]

References:
[Forterre 1989] Forterre, P.; Elie, C.; Sioud, M.; Hamal, A. Studies on DNA polymerases and topoisomerases in archaebacteria (1989), Can. J. Microbiol., 35, 228-233.
[Lehman 1981b] Lehman, R. T-phage polymerases (1981), The Enzymes,3rd Ed. (Boyer,P. D. ,ed. ), 14, 51-65.
[Sousa 1993] Sousa, R.; Chung, Y.J.; Rose, J.P.; Wang, B.C. Crystal structure of bacteriophage T7 RNA polymerase at 3.3 A resolution [see comments] (1993), Nature, 364, 593-599.
[Burrows 1992] Burrows, J.A.; Goward, C.R. Purification and properties of DNA polymerase from Bacillus caldotenax (1992), Biochem. J., 287, 971-977.
[Sellmann 1992] Sellmann, E.; Schröder, K.L.; Knoblich, I.M.; Westermann, P. Purification and characterization of DNA polymerases from Bacillus species (1992), J. Bacteriol., 174, 4350-4355.
[Goel 2003] Goel, A.; Astumian, R.D.; Herschbach, D. Tuning and switching a DNA polymerase motor with mechanical tension (2003), Proc. Natl. Acad. Sci. USA, 100, 9699-9704.
[Oliveros 1997] Oliveros, M.; Yanez, R.J.; Salas, M.L.; Salas, J.; Vinuela, E.; Blanco, L. Characterization of an African swine fever virus 20-kDa DNA polymerase involved in DNA repair (1997), J. Biol. Chem., 272, 30899-30910.
[Showalter 2001] Showalter, A.K.; Tsai, M.D. A DNA polymerase with specificity for five base pairs (2001), J. Am. Chem. Soc., 123, 1776-1777.
[Schlicke 2005] Schlicke, M.; Brakmann, S. Expression and purification of histidine-tagged bacteriophage T7 DNA polymerase (2005), Protein Expr. Purif., 39, 247-253.
[Tsai 2006] Tsai, Y.C.; Johnson, K.A. A new paradigm for DNA polymerase specificity (2006), Biochemistry, 45, 9675-9687.
[Kumar 2007] Kumar, S.; Lamarche, B.J.; Tsai, M.D. Use of damaged DNA and dNTP substrates by the error-prone DNA polymerase X from African swine fever virus (2007), Biochemistry, 46, 3814-3825.
[Bakhtina 2007] Bakhtina, M.; Roettger, M.P.; Kumar, S.; Tsai, M.D. A unified kinetic mechanism applicable to multiple DNA polymerases (2007), Biochemistry, 46, 5463-5472.
[Kim 2006] Kim, T.W.; Brieba, L.G.; Ellenberger, T.; Kool, E.T. Functional evidence for a small and rigid active site in a high fidelity DNA polymerase: probing T7 DNA polymerase with variably sized base pairs (2006), J. Biol. Chem., 281, 2289-2295.
[Hogg 2006] Hogg, M.; Cooper, W.; Reha-Krantz, L.; Wallace, S.S. Kinetics of error generation in homologous B-family DNA polymerases (2006), Nucleic Acids Res., 34, 2528-2535.
[Takeuchi 2007] Takeuchi, R.; Kimura, S.; Saotome, A.; Sakaguchi, K. Biochemical properties of a plastidial DNA polymerase of rice (2007), Plant Mol. Biol., 64, 601-611.
[Castro 2007] Castro, C.; Smidansky, E.; Maksimchuk, K.R.; Arnold, J.J.; Korneeva, V.S.; Goette, M.; Konigsberg, W.; Cameron, C.E. Two proton transfers in the transition state for nucleotidyl transfer catalyzed by RNA- and DNA-dependent RNA and DNA polymerases (2007), Proc. Natl. Acad. Sci. USA, 104, 4267-4272.
[Sun 2006] Sun, S.; Geng, L.; Shamoo, Y. Structure and enzymatic properties of a chimeric bacteriophage RB69 DNA polymerase and single-stranded DNA binding protein with increased processivity (2006), Proteins, 65, 231-238.
[Kumar 2008] Kumar, S.; Bakhtina, M.; Tsai, M.D. Altered order of substrate binding by DNA polymerase X from African swine fever virus (2008), Biochemistry, 47, 7875-7887.
[Zhang 2009a] Zhang, H.; Beckman, J.; Wang, J.; Konigsberg, W. RB69 DNA polymerase mutants with expanded nascent base-pair-binding pockets are highly efficient but have reduced base selectivity (2009), Biochemistry, 48, 6940-6950.
[Berdis 2009] Berdis, A. Mechanisms of DNA polymerases (2009), Chem. Rev., 109, 2862-2879.
[de Moura 2009] de Moura, M.B.; Schamber-Reis, B.L.; Passos Silva, D.G.; Rajao, M.A.; Macedo, A.M.; Franco, G.R.; Pena, S.D.; Teixeira, S.M.; Machado, C.R. Cloning and characterization of DNA polymerase eta from Trypanosoma cruzi: roles for translesion bypass of oxidative damage (2009), Environ. Mol. Mutagen., 50, 375-386.
[Rajao 2009] Rajao, M.A.; Passos-Silva, D.G.; DaRocha, W.D.; Franco, G.R.; Macedo, A.M.; Pena, S.D.; Teixeira, S.M.; Machado, C.R. DNA polymerase kappa from Trypanosoma cruzi localizes to the mitochondria, bypasses 8-oxoguanine lesions and performs DNA synthesis in a recombination intermediate (2009), Mol. Microbiol., 71, 185-197.
[Venegas 2009] Venegas, J.A.; Aslund, L.; Solari, A. Cloning and characterization of a DNA polymerase beta gene from Trypanosoma cruzi (2009), Parasitol. Int., 58, 187-192.
[Johnson 2010] Johnson, K.A. The kinetic and chemical mechanism of high-fidelity DNA polymerases (2010), Biochim. Biophys. Acta, 1804, 1041-1048.
[Cho 2012] Cho, S.S.; Kim, K.P.; Lee, K.K.; Youn, M.H.; Kwon, S.T. Characterization and PCR application of a new high-fidelity DNA polymerase from Thermococcus waiotapuensis (2012), Enzyme Microb. Technol., 51, 334-341.
[Schamber-Reis 2012] Schamber-Reis, B.L.; Nardelli, S.; Regis-Silva, C.G.; Campos, P.C.; Cerqueira, P.G.; Lima, S.A.; Franco, G.R.; Macedo, A.M.; Pena, S.D.; Cazaux, C.; Hoffmann, J.S.; Motta, M.C.; Schenkman, S.; Teixeira, S.M.; Machado, C.R. DNA polymerase beta from Trypanosoma cruzi is involved in kinetoplast DNA replication and repair of oxidative lesions (2012), Mol. Biochem. Parasitol., 183, 122-131.
[Bukhrashvili 1989] Bukhrashvili, I.S.; Chinchaladze, D.Z.; Lavrik, O.I.; Levina, A.S.; Nevinsky, G.A.; Prangishvili, D.A. Comparison of initiating abilities of primers of different length in polymerization reactions catalyzed by DNA polymerases from thermoacidophilic archaebacteria (1989), Biochim. Biophys. Acta, 1008, 102-107.
[Cho 2014] Cho, S.S.; Yu, M.; Kim, S.H.; Kwon, S.T. Enhanced PCR efficiency of high-fidelity DNA polymerase from Thermococcus waiotapuensis (2014), Enzyme Microb. Technol., 63, 39-45.
[Hamal 1990] Hamal, A.; Forterre, P.; Elie, C. Purification and characterization of a DNA polymerase from the archaebacterium Thermoplasma acidophilum (1990), Eur. J. Biochem., 190, 517-521 .
[Lapenna 2020] Lapenna, A.; Stefan, A.; Hochkoeppler, A. ASFV DNA polymerase extends recessed DNAs with catalytic efficiencies outperforming those exerted on gapped DNA substrates (2020), Biochem. Biophys. Res. Commun., 534, 526-532 .
[Vashishtha 2016] Vashishtha, A.K.; Konigsberg, W.H. Effect of different divalent cations on the kinetics and fidelity of RB69 DNA polymerase (2016), Biochemistry, 55, 2661-2670 .